Picrotoxin
Caenorhabditis elegans, Comparative Toxicogenomics Database, MeSH D010852

Interactions in context:
- Picrotoxin results in decreased activity of [UNC-49 protein alternative form binds to UNC-49 protein alternative form] (PMID 12642390)
